# gamma-glutamyltranspeptidase / glutathione hydrolase / leukotriene-C4 hydrolase
KEGG ortholog K18592
Symbol: GGT1_5, CD224
EC: 2.3.2.2, 3.4.19.13, 3.4.19.14

Reactions catalysed:
* Glutathione + H2O <=> Cys-Gly + L-Glutamate (R00494)
* Glutathione + L-Amino acid <=> Cys-Gly + (5-L-Glutamyl)-L-amino acid (R01262)
* (5-L-Glutamyl)-peptide + Taurine <=> Peptide + 5-L-Glutamyl-taurine (R01687)
* R-S-Glutathione + H2O <=> R-S-Cysteinylglycine + L-Glutamate (R03916)
* 3-Cyano-L-alanine + L-Glutamate <=> gamma-Glutamyl-beta-cyanoalanine + H2O (R03970)
* 3-Aminopropiononitrile + L-Glutamate <=> gamma-Glutamyl-beta-aminopropiononitrile + H2O (R03971)
* Leukotriene C4 + H2O <=> Leukotriene D4 + L-Glutamate (R09875)

Pathways:
* Taurine and hypotaurine metabolism (map00430)
* Cyanoamino acid metabolism (map00460)
* Glutathione metabolism (map00480)
* Arachidonic acid metabolism (map00590)
* Metabolic pathways (map01100)

Diseases:
* Glutathionuria (H02750)

Functional classification:
* KEGG Orthology (KO) > Brite Hierarchies > Protein families: metabolism > Peptidases and inhibitors
* KEGG Orthology (KO) > Brite Hierarchies > Protein families: signaling and cellular processes > CD molecules
* Enzymes > 2. Transferases > 2.3  Acyltransferases > 2.3.2  Aminoacyltransferases > 2.3.2.2  gamma-glutamyltransferase
* Enzymes > 3. Hydrolases > 3.4  Acting on peptide bonds (peptidases) > 3.4.19  Omega peptidases > 3.4.19.13  glutathione gamma-glutamate hydrolase
* Enzymes > 3. Hydrolases > 3.4  Acting on peptide bonds (peptidases) > 3.4.19  Omega peptidases > 3.4.19.14  leukotriene-C4 hydrolase
* Peptidases and inhibitors > Threonine peptidases > Family T3: gamma-glutamyltransferase family
* CD molecules > Proteins

Genes in model organisms:
* Homo sapiens (human): GGT2, GGT1, GGT5
* Mus musculus (house mouse): Ggt1, Ggt5
* Drosophila melanogaster (fruit fly): CG1492, CG17636, CG4829, Ggt-1
* Caenorhabditis elegans (nematode): C53D5.5, H14N18.4, T03D8.6
* Arabidopsis thaliana (thale cress): GGT3, GGT4, GGT1, GGT2
* Rattus norvegicus (rat): Ggt1, Ggt5
* Danio rerio (zebrafish): ggt5b, si:ch73-59p9.2, ggt1a, ggt1l2.2, ggt1b, ggt5a, si:dkey-222h21.12
* Schizosaccharomyces pombe (fission yeast): ggt2, ggt1
* Oryza sativa japonica (Japanese rice): 4324525, 4324526, 4336033

Cross-references:
* GO: 0003840 0036374

References:
* Rajpert-De Meyts E et al. Cloning and nucleotide sequence of human gamma-glutamyl transpeptidase. Proc Natl Acad Sci U S A 85:8840-4 (1988) PMID:2904146
* Wickham S et al. Gamma-glutamyl compounds: substrate specificity of gamma-glutamyl transpeptidase enzymes. Anal Biochem 414:208-14 (2011) doi:10.1016/j.ab.2011.03.026
* Heisterkamp N et al. The human gamma-glutamyltransferase gene family. Hum Genet 123:321-32 (2008) doi:10.1007/s00439-008-0487-7
